Operon: yhbY
Species: Escherichia coli K-12 MG1655
Database: RegulonDB 14.5
Location: 3327790-3328083, forward strand
Promoter sequences: the transcription start is the capital letter

Genes in order:
1. yhbY (b3180): ribosome assembly factor YhbY

Transcription units:
- yhbY, from promoter yhbYp, start -31 from yhbY, sequence attgcgtaaatttttacgcgcctatttggtgatatatgggagatggcggtagaatgacccGttttcaatcccaacgtaagc. Weak evidence.
